MNXR99103: Fatty-acyl-ACP hydrolase

Reaction: (9Z)-hexadecenoate (MNXM1107900) + acyl carrier protein = Cis-hexadec-9-enoyl-[acyl-carrier protein] (n-C16:1) (MNXM89949) + H2O (WATER)
Not balanced or not checked.
Compounds:
- (9Z)-hexadecenoate (MNXM1107900; chebi:32372), C16H29O2, charge -1, SMILES CCCCCC/C=C\CCCCCCCC(=O)[O-]
- acyl carrier protein (named as in the source reaction)
- Cis-hexadec-9-enoyl-[acyl-carrier protein] (n-C16:1) (MNXM89949; biggM:hdeACP), C27H49N2O8PS*, charge -1, SMILES [*]OP(=O)([O-])OCC(C)(C)C(O)C(=O)NCCC(=O)NCCSC(=O)CCCCCCCC=CCCCCCC
- H2O (WATER; mnx:WATER), H2O, charge 0, SMILES [H]O[H]
EC numbers: 3.1.2.14 (oleoyl-[acyl-carrier-protein] hydrolase)

The same reaction in each source database:
- BiGG FA161ACPHi (Fatty-acyl-ACP hydrolase): Acyl carrier protein + H+ + Hexadecenoate (n-C16:1) = H2O H2O + Cis-hexadec-9-enoyl-[acyl-carrier protein] (n-C16:1)
- BiGG FA161ACPHi_1 (Fatty-acyl-ACP hydrolase ((9Z)-n-C16:1)): Acyl carrier protein + H+ + Hexadecenoate (n-C16:1) = H2O H2O + Cis-hexadec-9-enoyl-[acyl-carrier protein] (n-C16:1)
